Organism: Homo sapiens
Source: HGNC, mainclass

Members (4):
- SLC18A1, SLC18A2, SLC18A3, SLC18B1

Category: Solute carrier family 18